Regulated entity: CUL3-RBX1-KEAP1
Type: complex
Organism: Homo sapiens
Identifier: SIGNOR-C562
Members: KEAP1, CUL3, RBX1

Curated causal relations that act on it:
CUL3 (Cullin-3) is a component of CUL3-RBX1-KEAP1 (complex).
  Evidence (PMID 24138990; Homo sapiens): KEAP1/CUL3/RBX1 E3-ligase protein complex exert different functions under physiological and oxidative conditions.

KEAP1 (Kelch-like ECH-associated protein 1) is a component of CUL3-RBX1-KEAP1 (complex).
  Evidence (PMID 24138990; Homo sapiens): KEAP1/CUL3/RBX1 E3-ligase protein complex exert different functions under physiological and oxidative conditions.

RBX1 (E3 ubiquitin-protein ligase RBX1) is a component of CUL3-RBX1-KEAP1 (complex).
  Evidence (PMID 24138990; Homo sapiens): KEAP1/CUL3/RBX1 E3-ligase protein complex exert different functions under physiological and oxidative conditions.